EC 4.1.99.24: L-tyrosine isonitrile synthase (BRENDA)
MetaCyc pathways: paerucumarin biosynthesis; rhabduscin biosynthesis

Protein:
- Pseudomonas aeruginosa, Xenorhabdus nematophila [Qaisar 2016, Chang 2017]
- pvcA (Q9I1L5); Pseudomonas aeruginosa, Pseudomonas aeruginosa MPAO1 [Clarke-Pearson 2008, Drake 2008, Qaisar 2013]

Natural substrates and products:
- L-tyrosine + D-ribulose 5-phosphate -> (2S)-3-(4-hydroxyphenyl)-2-isocyanopropanoate + hydroxyacetone + formaldehyde + phosphate + H2O; Xenorhabdus nematophila [Chang 2017]

Substrates and products:
- L-tyrosine + D-ribulose 5-phosphate -> (2S)-3-(4-hydroxyphenyl)-2-isocyanopropanoate + hydroxyacetone + formaldehyde + phosphate + H2O (according to the proposed mechanism, the enzyme forms an imine intermediate composed of linked L-tyrosine and D-ribulose 5-phosphate, followed by loss of the phosphate group and formation of a beta-keto imine and keto-enol tautomerization. This is followed by a C-C bond cleavage, the release of hydroxyacetone, and a retro aldol type reaction that releases formaldehyde and forms the final product); Xenorhabdus nematophila [Chang 2017]

Function:
- malfunction (strains harboring a disruption in the pvcA or pvcB genes are able to grow in iron depleted conditions and to produce pyoverdine); Pseudomonas aeruginosa [Drake 2008]
- metabolism (pvcA is required for biofilm formation by MPAO1. The pvcA-D gene cluster constitutes the pvc operon, and pvc influences biofilm development by regulating the expression of cupB and cupC. The pvc operon mediates its effect on the cupB and cupC genes through the secondary metabolite paerucumarin); Pseudomonas aeruginosa [Qaisar 2013]
- metabolism (the enzyme is involved in the biosynthesis of paerucumarin. The pvcA-D operon enhances the expression of the Pseudomonas aeruginosa fimbrial chaperone/usher pathway (cup) genes and this effect is mediated by paerucumarin); Pseudomonas aeruginosa [Qaisar 2016]
- metabolism (the enzyme is involved in the biosynthetic pathways for vinyl isocyanides); Xenorhabdus nematophila [Chang 2017]
- metabolism (the enzyme is involved in the synthesis of 2-isocyano-6,7-dihydroxycoumarin); Pseudomonas aeruginosa [Drake 2008]
- metabolism (the enzymes is involved in the biosynthesis of paerucumarin); Pseudomonas aeruginosa [Clarke-Pearson 2008]

Expression:
- iron does not alter the expression of pvcA-D operon and ptxR gene significantly; Pseudomonas aeruginosa [Qaisar 2016]

Crystal structure:
- crystals are grown at 20°C by hanging drop vapor diffusion using a 1:1 mixture of protein and precipitant containing 41-45% PEG 1000, 35-50 mM KH2PO4, and 100 mM Tris (pH 9.0). The structure of PvcA demonstrates an enzyme architecture that is built upon a Rossmann fold; Pseudomonas aeruginosa [Drake 2008]

Cloning:
- expression in Escherichia coli BL21(DE3); Pseudomonas aeruginosa [Drake 2008]

Names used:
- pvcA; Pseudomonas aeruginosa, Xenorhabdus nematophila [Clarke-Pearson 2008, Drake 2008, Chang 2017, Qaisar 2013]

References:
[Clarke-Pearson 2008] Clarke-Pearson, M.; Brady, S. Paerucumarin, a new metabolite produced by the pvc gene cluster from Pseudomonas aeruginosa (2008), J. Bacteriol., 190, 6927-6930 .
[Drake 2008] Drake, E.; Gulick, A. Three-dimensional structures of Pseudomonas aeruginosa PvcA and PvcB, two proteins involved in the synthesis of 2-isocyano-6,7-dihydroxycoumarin (2008), J. Mol. Biol., 384, 193-205 .
[Qaisar 2016] Qaisar, U.; Kruczek, C.; Azeem, M.; Javaid, N.; Colmer-Hamood, J.; Hamood, A. The Pseudomonas aeruginosa extracellular secondary metabolite, Paerucumarin, chelates iron and is not localized to extracellular membrane vesicles (2016), J. Microbiol., 54, 573-581 .
[Chang 2017] Chang, W.; Sanyal, D.; Huang, J.; Ittiamornkul, K.; Zhu, Q.; Liu, X. In vitro stepwise reconstitution of amino acid derived vinyl isocyanide biosynthesis detection of an elusive intermediate (2017), Org. Lett., 19, 1208-1211 .
[Qaisar 2013] Qaisar, U.; Luo, L.; Haley, C.; Brady, S.; Carty, N.; Colmer-Hamood, J.; Hamood, A. The pvc operon regulates the expression of the Pseudomonas aeruginosa fimbrial chaperone/Usher pathway (Cup) genes (2013), PLoS ONE, 8, e62735 .